Organism: Homo sapiens

Complexes listed under this subunit:
1. Collagen type IV trimer variant 2: [this subunit], COL4A6 [ComplexPortal; PMID 17876790, 14755292, 1916105]
2. Collagen type IV trimer variant 3: [this subunit], COL4A4, COL4A3 [ComplexPortal; PMID 17876790, 14755292, 1916105]

Subunit: COL4A5